Functions of mThumpd1-mediated RNA acetylation in physiology and heat stress
Mammalian tRNA acetylation determines translation efficiency and tRNA quality control. Na Liu, et al. Nat Commun. 2025;16(NA). PMC12215905, F7

Under physiological conditions, in WT cells, mNat10 and mThumpd1 mediate ac4C12 biogenesis in tRNALeu and tRNASer, which are then charged by cytoplasmic LeuRS and SerRS, respectively. The generated Leu-tRNALeu and Ser-tRNASer ensure translational efficiency of ribosomal protein synthesis. Deletion of mThumpd1 leads to ac4C12-hypomodification of both tRNAs and reduced charging level of tRNASer and tRNALeu. The decoding efficiency of Leu and Ser codons, particularly those with two U-A base pairs in mRNA-tRNA interaction, is significantly impaired. Under heat stress, reduced charging level of tRNAsLeu and tRNAsSer is also observed. tRNALeu(CAG) is selectively decayed by the mRTD quality control pathway, mediated by Xrn1 and Xrn2, which is likely regulated by cellular pAp concentration balanced by Bpnt1 and Bpnt2. Created in BioRender. Chu, B. (2025) https://BioRender.com/nnq716s

Possible Homo sapiens genes, matched automatically to the figure's text: BPNT1, BPNT2, XRN1, XRN2
